Caption: Model of differentiation-coupled induction of HCMV replication via enhancer RARE, CRE, and kB in quiescently infected NT2. (A) Synopsis of early time course results for RVP-induced MIE RNA and protein expression from WT virus (rWT) versus viruses without functional enhancer RARE (rR−), CRE-kB (rKB−), or CRE-kB-RARE (rCKR−). Our model proposes a threshold level of spliced MIE RNA expression, above which MIE protein is produced (MIE protein positive). The MIE RNA level is measured across the entire NT2 population. The MIE+ NT2 population size is proportional to this level. A substantial reduction in MIE RNA level also reduces the MIE protein level (MIE protein low). (B) Extended timeline of RVP's effects on the actively infected NT2 population in relation to locations of enhancer mutations. The size of the actively infected NT2 population represents the number of MIE+/vGFP+ NT2 clusters (>6 MIE+/vGFP+ cells) multiplied by the number of cells in these clusters. (C) V activates the PKA-CREB-TORC2-CRE signaling cascade (). P activates the PKC-delta-CREB-NF-κB p65/p50-CRE-kB pathway (). In transient assays, R-coupled retinoic acid receptor (RAR) binding to the retinoic acid receptor elements (RARE) activates viral MIE enhancer/promoter segments (, ). Corepressors (Co-Rep) and activators (Co-Act) regulate R-coupled RAR activity, and other signaling pathways regulate them (, ). We postulate that RVP produces an active R-liganded RAR coregulatory complex that strengthens MIE gene expression, which is not achieved with R alone.
Paper: Differentiation-Coupled Induction of Human Cytomegalovirus Replication by Union of the Major Enhancer Retinoic Acid, Cyclic AMP, and NF-κB Response Elements. Jinxiang Yuan, et al. J Virol. 2015 Dec 15;89(24):12284-12298. PMC4665231, F10
Pathway figure: Differentiation-coupled induction of HCMV replication via enhancer RARE, CRE, and kB in quiescently infected NT2
